Regulon: cpxR regulon
Organism: Escherichia coli str. K-12 substr. MG1655
Source: Abasy Atlas
Regulator gene: b3912, DNA-binding transcriptional dual regulator CpxR

Activated targets (46):
- spy (b1743), ATP-independent periplasmic chaperone: strong evidence
- marR (b1530), MarR transcriptional repressor: strong evidence
- marA (b1531), MarA DNA-binding transcriptional dual regulator: strong evidence
- baeR (b2079), BaeR transcriptional regulator: strong evidence
- baeS (b2078), BaeS sensory histidine kinase: strong evidence
- yqjA (b3095), membrane transport protein; required for proton-motive force (PMF) dependent drug efflux: strong evidence
- fabZ (b0180), FabZ: weak evidence
- hha (b0460), haemolysin expression modulating protein: strong evidence
- acrD (b2470), AcrAD-TolC multidrug efflux system - permease subunit: strong evidence
- aroG (b0754), AroG: strong evidence
- dgcZ (b1535), diguanylate cyclase: strong evidence
- kbp, K(+) binding protein: strong evidence
- ppiA (b3363), peptidyl-prolyl cis-trans isomerase A (rotamase A): strong evidence
- degP (b0161), DegP: strong evidence
- ppiD (b0441), periplasmic folding chaperone: strong evidence
- marB (b1532), multiple antibiotic resistance protein: strong evidence
- yidQ (b3688), conserved outer membrane protein: weak evidence
- yaiW (b0378), surface exposed outer membrane lipoprotein: strong evidence
- dsbA (b3860), protein disulfide oxidoreductase - DsbAreduced: strong evidence
- yccA (b0970), putative carrier/transport protein; substrate or modulator of FtsH-mediated proteolysis: strong evidence
- dsbC (b2893), DsbC monomer: weak evidence
- cpxQ, ncRNA: strong evidence
- mzrA (b3096), MzrA: strong evidence
- ompC (b2215), OmpC: strong evidence
- yqaE (b2666), predicted membrane protein: strong evidence
- cpxP (b4484), regulator of the Cpx response and possible chaperone involved in resistance to extracytoplasmic stress: strong evidence
- cpxR (b3912), CpxR transcriptional dual regulator: strong evidence
- mdtC (b2076), MdtABC-TolC multidrug efflux system - membrane subunit: strong evidence
- mdtB (b2075), MdtABC-TolC multidrug efflux system - membrane subunit: strong evidence
- mdtA (b2074), MdtABC-TolC multidrug efflux transport system - putative membrane fusion protein: strong evidence
- mdtD (b2077), predicted transport protein MdtD: strong evidence
- yebE (b1846), conserved inner membrane protein: strong evidence
- tomB (b0461), protein that modulates Hha toxicity: strong evidence
- rpoH (b3461), RNA polymerase, sigma 32 (sigma H) factor: strong evidence
- cpxA (b3911), CpxA sensory histidine kinase: strong evidence
- skp (b0178), periplasmic chaperone: weak evidence
- uppP (b3057), undecaprenyl pyrophosphate phosphatase: weak evidence
- sbmA (b0377), peptide antibiotic/peptide nucleic acid transporter: strong evidence
- slt (b4392), soluble lytic murein transglycosylase: strong evidence
- lpxA (b0181), LpxA: weak evidence
- b4431, ncRNA: strong evidence
- lpxD (b0179), UDP-3-O-(3-hydroxymyristoyl)glucosamine N-acyltransferase: weak evidence
- ycfS (b1113), L,D-transpeptidase YcfS: strong evidence
- rdoA (b3859), serine/threonine protein kinase: strong evidence
- ycbB (b0925), L,D-transpeptidase YcbB: strong evidence
- ftnB (b1902), predicted ferritin-like protein: strong evidence

Repressed targets (25):
- efeU (b4490), pseudo: strong evidence
- rseB (b2571): weak evidence
- rseC (b2570), SoxR and σE factor regulatory protein RseC: weak evidence
- rseA (b2572), anti-sigma factor: weak evidence
- cheW (b1887), CheW: strong evidence
- motB (b1889), MotB protein, enables flagellar motor rotation, linking torque machinery to cell wall: strong evidence
- bamE (b2617), Outer Membrane Protein Assembly Complex - BamE subunit: weak evidence
- motR, ncRNA: strong evidence
- ompF (b0929), OmpF: strong evidence
- mscM (b4159), mechanosensitive channel of miniconductance McsM monomer: weak evidence
- rseD, rpoE leader peptide: weak evidence
- cheA (b1888), CheA(S): strong evidence
- tsr (b4355), methyl-accepting chemotaxis protein Tsr: strong evidence
- motA (b1890), MotA protein, proton conductor component of motor; no effect on switching: strong evidence
- psd (b4160), phosphatidylserine decarboxylase, proenzyme: weak evidence
- rpoE (b2573), RNA polymerase, sigma 24 (sigma E) factor: weak evidence
- b4438, ncRNA: strong evidence
- ung (b2580), uracil-DNA glycosylase: strong evidence
- csgG (b1037), curli secretion channel: strong evidence
- csgF (b1038), curli assembly component: strong evidence
- csgE (b1039), curli transport specificity factor: strong evidence
- csgD (b1040), CsgD DNA-binding transcriptional dual regulator: strong evidence
- csgC (b1043), putative curli production protein: strong evidence
- csgB (b1041), curlin, minor subunit: strong evidence
- csgA (b1042), curlin, major subunit: strong evidence
